# FGFR1-KAL11 complex

Organism: Homo sapiens
Source: CORUM
Cell line: eye
Purification: cross-linking study; fluorescence technology
Reference: PMID 19696444

Anosmin-1 directly binds to FGFR1 with high affinity. This interaction involves domains in the N terminus of anosmin-1 (cysteine-rich region, whey acidic protein-like domain and the first fibronectin type III domain) and the D2-D3 extracellular domains of FGFR1.

Subunits (2):
- FGFR1 (fibroblast growth factor receptor 1): Fibroblast growth factor receptor 1
- ANOS1 (anosmin 1): Anosmin-1

Functions: regulation of fibroblast growth factor receptor signaling pathway
Disease: Loss-of-function mutations of anosmin-1 and FGFR1 are associated with Kallmann syndrome (KS), underlying X-linked, and autosomal dominant/recessive inheritance mode, respectively (PMID:19696444).
